MNXR180506: 4-Diphosphocytidyl-2C-methyl-D-erithritol Synthase

Reaction: CTP (MNXM1103718) + 2-C-Metnyl-D-erythritol-4-phosphate (MNXM478727) = diphosphate (MNXM11) + 4-(Cytidine 5-diphosphate)-2-C-methyl-D-Erythritol (MNXM485217)
Not balanced or not checked.
Compounds:
- CTP (MNXM1103718; chebi:37563), C9H12N3O14P3, charge -4, SMILES NC1=NC(=O)N([C@@H]2O[C@H](COP(=O)([O-])OP(=O)([O-])OP(=O)([O-])[O-])[C@@H](O)[C@H]2O)C=C1
- 2-C-Metnyl-D-erythritol-4-phosphate (MNXM478727; seedM:cpd29995)
- diphosphate (MNXM11; chebi:33019), HO7P2, charge -3, SMILES [H]OP(=O)([O-])OP(=O)([O-])[O-]
- 4-(Cytidine 5-diphosphate)-2-C-methyl-D-Erythritol (MNXM485217; seedM:cpd29965)
EC numbers: 2.7.7.60 (2-C-methyl-D-erythritol 4-phosphate cytidylyltransferase)

The same reaction in each source database:
- ModelSEED rxn34018 (4-Diphosphocytidyl-2C-methyl-D-erithritol Synthase; JM_Cre_416): CTP + 2-C-Metnyl-D-erythritol-4-phosphate = PPi + 4-(Cytidine 5-diphosphate)-2-C-methyl-D-Erythritol
